tal1 (ZFIN:ZDB-GENE-980526-501)
GO-CAM causal activity model. Organism: Danio rerio.

Annotated activities:
- tal1 acts causally upstream of or within blood vessel development [genetic interaction: PMID 20815916]
- tal1 acts causally upstream of or within hemangioblast cell differentiation [direct assay: PMID 9670018]
- tal1 acts causally upstream of or within vasculogenesis [direct assay: PMID 9670018]
- tal1 acts causally upstream of or within hemopoiesis [mutant phenotype: PMID 15617691]
- tal1 acts causally upstream of or within heart morphogenesis [genetic interaction: PMID 17681136]
- tal1 acts causally upstream of or within endocardium morphogenesis [mutant phenotype: PMID 24075907]
- tal1 acts causally upstream of or within stem cell population maintenance [mutant phenotype: PMID 24046317]
- tal1 acts causally upstream of or within erythrocyte differentiation [genetic interaction: PMID 14602685]
- tal1 acts causally upstream of or within embryonic hemopoiesis [mutant phenotype: PMID 24046317]
- tal1 acts causally upstream of or within primitive hemopoiesis [direct assay: PMID 19864643]
- tal1 acts causally upstream of or within angiogenesis [mutant phenotype: PMID 15617691]
- tal1 acts causally upstream of or within thyroid gland development [mutant phenotype: PMID 16968815]
- tal1 acts causally upstream of or within positive regulation of endothelial cell differentiation [genetic interaction: PMID 9499398]
- tal1 acts causally upstream of or within artery morphogenesis [mutant phenotype: PMID 17722983]
- tal1 acts causally upstream of or within lateral mesoderm development [mutant phenotype: PMID 20511544]
- tal1 acts causally upstream of or within embryonic heart tube development [mutant phenotype: PMID 17722983]
- tal1 acts causally upstream of or within heart development [genetic interaction: PMID 21750034]
- tal1 acts causally upstream of or within nucleate erythrocyte development [mutant phenotype: PMID 17472439]
- tal1 has sequence-specific DNA binding [direct assay: PMID 24984259]